Organism: Homo sapiens

Regulation collected from pathway and interaction resources:
Signalling regulators without a cited paper, each activates [this gene product]: CASP1, CASP10, CASP2, CASP3, CASP4, CASP5, CASP6, CASP7, CASP8, CASP9 [Wang]
AR (Androgen receptor) regulates transcription of [this gene product] [HTRIdb; PMID 20610535]
E2F4 (Transcription factor E2F4) regulates transcription of [this gene product] [HOCOMOCO, HTRIdb, PAZAR, DoRothEA confidence C; PMID 17531812]
TRIM28 (Transcription intermediary factor 1-beta) regulates transcription of [this gene product] [PAZAR; PMID 17542650]
hsa-miR-133b targets the mRNA of [this gene product] [miRecords; PMID 17210790]
hsa-miR-223-3p targets the mRNA of [this gene product] [miRTarBase; PMID 23174904]
MALAT1 acts on [this gene product] [ncRDeathDB; PMID 25592968]
Binding partners, no direction known: CALCOCO2 [HPRD, SPIKE; PMID 16189514]; PCBP3 [HPRD, SPIKE; PMID 16713569]; [this gene product] [HINT, HPRD; PMID 24688880, 11694331]; QKI [HPRD, Lit-BM-17, SPIKE; PMID 16713569, 22365833]; RBM10 [HINT, HPRD, SPIKE; PMID 26871637, 34133714, 16189514, 16713569]; RBM10 [HINT, HPRD, SPIKE; PMID 26871637, 34133714, 16189514, 16713569]; SNRPA [HINT, HuRI; PMID 34133714]

Intercellular roles and location: intracellular

Target: PTBP2
Identifier: Q9UKA9
Protein name: Polypyrimidine tract-binding protein 2